iB21_1397: Transport, Outer Membrane Porin (part 1 of 2)
Organism: Escherichia coli BL21(DE3)
271 reactions and 7 genes.

- 3-Hydroxypropanoate [extracellular space] ⇌ 3-Hydroxypropanoate [periplasm]. 3-hydroxypropionate transport via diffusion (extracellular to periplasm), encoded by ompN or ompF or ompC or phoE.
- D-Alanyl-D-alanine [extracellular space] ⇌ D-Alanyl-D-alanine [periplasm]. D-alanyl-D-alanine (DalaDala) transport via diffusion (extracellular to periplasm), encoded by phoE or ompF or ompN or ompC.
- L-Alanine [extracellular space] ⇌ L-Alanine [periplasm]. L-alanine transport via diffusion (extracellular to periplasm), encoded by phoE or ompF or ompN or ompC.
- Allantoin [extracellular space] ⇌ Allantoin [periplasm]. Allantoin transport via diffusion (extracellular to periplasm), encoded by phoE or ompF or ompN or ompC.
- D-Allose [extracellular space] ⇌ D-Allose [periplasm]. Allose transport via diffusion (extracellular to periplasm), encoded by phoE or ompF or ompN or ompC.
- AMP [extracellular space] ⇌ AMP [periplasm]. AMP transport via diffusion (extracellular to periplasm), encoded by ompC or ompF or ompN or phoE.
- N-Acetyl-D-glucosamine(anhydrous)N-Acetylmuramic acid [extracellular space] ⇌ N-Acetyl-D-glucosamine(anhydrous)N-Acetylmuramic acid [periplasm]. GlcNAc-anhMurNAc transport via diffusion (extracellular to periplasm), encoded by phoE or ompF or ompN or ompC.
- Arsenite [extracellular space] ⇌ Arsenite [periplasm]. Arsenite transport via diffusion (extracellular to periplasm), encoded by phoE or ompF or ompN or ompC.
- Arbutin [extracellular space] → Arbutin [periplasm]. Arbutin transport via diffusion (extracellular to periplasm), encoded by ompC or ompN or phoE or ompF.
- L-Arabinose [extracellular space] ⇌ L-Arabinose [periplasm]. L-arabinose transport via diffusion (extracellular to periplasm), encoded by phoE or ompF or ompN or ompC.
- L-Aspartate [extracellular space] ⇌ L-Aspartate [periplasm]. L-aspartate transport via diffusion (extracellular to periplasm), encoded by phoE or ompF or ompN or ompC.
- L-Arginine [extracellular space] ⇌ L-Arginine [periplasm]. L-arginine transport via diffusion (extracellular to periplasm), encoded by phoE or ompF or ompN or ompC.
- L-Ascorbate [extracellular space] ⇌ L-Ascorbate [periplasm]. L-ascorbate transport via diffusion (extracellular to periplasm), encoded by phoE or ompF or ompN or ompC.
- Beta-Alanine [extracellular space] ⇌ Beta-Alanine [periplasm]. Beta-alanine transport via diffusion (extracellular to periplasm), encoded by phoE or ompF or ompN or ompC.
- L-Asparagine [extracellular space] ⇌ L-Asparagine [periplasm]. L-asparagine transport via diffusion (extracellular to periplasm), encoded by phoE or ompF or ompN or ompC.
- Biotin [extracellular space] ⇌ Biotin [periplasm]. Biotin transport via diffusion (extracellular to periplasm), encoded by ompC or ompN or phoE or ompF.
- Butanesulfonate [extracellular space] ⇌ Butanesulfonate [periplasm]. Butanesulfonate transport via diffusion (extracellular to periplasm), encoded by phoE or ompF or ompN or ompC.
- Hydrogen peroxide [extracellular space] ⇌ Hydrogen peroxide [periplasm]. Hydrogen peroxide transport via diffusion (external), encoded by phoE or ompF or ompN or ompC.
- H2O [extracellular space] ⇌ H2O [periplasm]. H2O transport via diffusion (extracellular to periplasm), encoded by ompA or ompL or ompC or phoE or ompG or ompN or ompF (can also be spontaneous).
- Hydrogen sulfide [extracellular space] ⇌ Hydrogen sulfide [periplasm]. H2s transport via diffusion (extracellular to periplasm), encoded by phoE or ompF or ompN or ompC.
- Hydrogen [extracellular space] ⇌ Hydrogen [periplasm]. Hydrogen transport via diffusion (extracellular to periplasm), encoded by phoE or ompF or ompN or ompC.
- 3-hydroxycinnamic acid [extracellular space] ⇌ 3-hydroxycinnamic acid [periplasm]. 3-hydroxycinnamic acid transport via diffusion (extracellular to periplasm), encoded by phoE or ompF or ompN or ompC.
- S-Methyl-L-methionine [extracellular space] ⇌ S-Methyl-L-methionine [periplasm]. S-methyl-L-methionine transport via diffusion (extracellular to periplasm), encoded by phoE or ompF or ompN or ompC.
- Mercury charged 2 [extracellular space] ⇌ Mercury charged 2 [periplasm]. Mercury (Hg+2) transport via diffusion (extracellular to periplasm), encoded by phoE or ompF or ompN or ompC.
- D-Mannitol [extracellular space] ⇌ D-Mannitol [periplasm]. Mannitol transport via diffusion (extracellular to periplasm), encoded by phoE or ompF or ompN or ompC.
- Manganese [extracellular space] ⇌ Manganese [periplasm]. Manganese (Mn+2) transport via diffusion (extracellular to periplasm), encoded by phoE or ompF or ompN or ompC.
- L-Histidine [extracellular space] ⇌ L-Histidine [periplasm]. L-histidine transport via diffusion (extracellular to periplasm), encoded by phoE or ompF or ompN or ompC.
- Molybdate [extracellular space] ⇌ Molybdate [periplasm]. Molybdate transport via diffusion (extracellular to periplasm), encoded by phoE or ompF or ompN or ompC.
- 2',3'-Cyclic CMP [extracellular space] ⇌ 2',3'-Cyclic CMP [periplasm]. 23cCMP transport via diffusion (extracellular to periplasm), encoded by phoE or ompF or ompN or ompC.
- 2',3'-Cyclic GMP [extracellular space] ⇌ 2',3'-Cyclic GMP [periplasm]. 23cGMP transport via diffusion (extracellular to periplasm), encoded by phoE or ompF or ompN or ompC.
- 2',3'-Cyclic UMP [extracellular space] ⇌ 2',3'-Cyclic UMP [periplasm]. 23cUMP transport via diffusion (extracellular to periplasm), encoded by phoE or ompF or ompN or ompC.
- 2,3-diaminopropionate [extracellular space] ⇌ 2,3-diaminopropionate [periplasm]. 2,3-diaminopropionate transport via diffusion, encoded by phoE or ompF or ompN or ompC.
- Meso-2,6-Diaminoheptanedioate [extracellular space] ⇌ Meso-2,6-Diaminoheptanedioate [periplasm]. Meso-2,6-Diaminoheptanedioate transport via diffusion (extracellular to periplasm), encoded by phoE or ompF or ompN or ompC.
- L-alanine-D-glutamate-meso-2,6-diaminoheptanedioate [extracellular space] ⇌ L-alanine-D-glutamate-meso-2,6-diaminoheptanedioate [periplasm]. LalaDgluMdap (tripeptide) transport via diffusion (extracellular to periplasm), encoded by phoE or ompF or ompN or ompC.
- 3 UMP [extracellular space] ⇌ 3 UMP [periplasm]. 3UMP transport via diffusion (extracellular to periplasm), encoded by phoE or ompF or ompN or ompC.
- 4-Hydroxyphenylacetaldehyde [extracellular space] ⇌ 4-Hydroxyphenylacetaldehyde [periplasm]. 4-hydroxyphenylacetaldehyde transport via diffusion (extracellular to periplasm), encoded by phoE or ompF or ompN or ompC.
- L-alanine-D-glutamate-meso-2,6-diaminoheptanedioate-D-alanine [extracellular space] ⇌ L-alanine-D-glutamate-meso-2,6-diaminoheptanedioate-D-alanine [periplasm]. LalaDgluMdapDala (pentapeptide) transport via diffusion (extracellular to periplasm), encoded by phoE or ompF or ompN or ompC.
- 5-Dehydro-D-gluconate [extracellular space] ⇌ 5-Dehydro-D-gluconate [periplasm]. 5-Dehydro-D-gluconate transport via diffusion (extracellular to periplasm), encoded by phoE or ompF or ompC or ompN.
- 5-Methylthio-D-ribose [extracellular space] ⇌ 5-Methylthio-D-ribose [periplasm]. 5-Methylthio-D-ribose transport via proton diffusion (extracellular to periplasm), encoded by ompN or ompF or ompC or phoE.
- (R)-Propane-1,2-diol [extracellular space] ⇌ (R)-Propane-1,2-diol [periplasm]. (R)-Propane-1,2-diol transport via diffusion (extracellular to periplasm), encoded by phoE or ompF or ompN or ompC.
- (S)-Propane-1,2-diol [extracellular space] ⇌ (S)-Propane-1,2-diol [periplasm]. (S)-Propane-1,2-diol transport via diffusion (extracellular to periplasm), encoded by phoE or ompF or ompN or ompC.
- 3,4-Dihydroxyphenylacetaldehyde [extracellular space] ⇌ 3,4-Dihydroxyphenylacetaldehyde [periplasm]. Dihydroxyphenylacetaldehyde transport via diffusion (extracellular to periplasm), encoded by phoE or ompF or ompN or ompC.
- 4-Aminobutanoate [extracellular space] ⇌ 4-Aminobutanoate [periplasm]. 4-aminobutyrate transport via diffusion (extracellular to periplasm), encoded by phoE or ompF or ompN or ompC.
- 3 AMP [extracellular space] ⇌ 3 AMP [periplasm]. 3AMP transport via diffusion (extracellular to periplasm), encoded by phoE or ompF or ompN or ompC.
- 3 CMP [extracellular space] ⇌ 3 CMP [periplasm]. 3CMP transport via diffusion (extracellular to periplasm), encoded by phoE or ompF or ompN or ompC.
- Guanosine 3 phosphate [extracellular space] ⇌ Guanosine 3 phosphate [periplasm]. 3GMP transport via diffusion (extracellular to periplasm), encoded by ompF or ompN or ompC or phoE.
- 2',3'-Cyclic AMP [extracellular space] ⇌ 2',3'-Cyclic AMP [periplasm]. 23cAMP transport via diffusion (extracellular to periplasm), encoded by phoE or ompF or ompN or ompC.
- O-Acetyl-L-serine [extracellular space] ⇌ O-Acetyl-L-serine [periplasm]. O-Acetyl-L-serine transport via diffusion (extracellular to periplasm), encoded by ompN or ompC or phoE or ompF.
- Butyrate (n-C4:0) [extracellular space] ⇌ Butyrate (n-C4:0) [periplasm]. Butyrate transport via diffusion (extracellular to periplasm), encoded by phoE or ompF or ompN or ompC.
- Acetoacetate [extracellular space] ⇌ Acetoacetate [periplasm]. Acetoacetate transport via diffusion (extracellular to periplasm), encoded by phoE or ompF or ompN or ompC.
- Acetaldehyde [extracellular space] ⇌ Acetaldehyde [periplasm]. Acetaldehyde transport via diffusion (extracellular to periplasm), encoded by phoE or ompF or ompN or ompC.
- N-Acetyl-D-galactosamine 1-phosphate [extracellular space] ⇌ N-Acetyl-D-galactosamine 1-phosphate [periplasm]. N-acetyl-D-galactosamine 1-phosphate transport via diffusion (extracellular to periplasm), encoded by phoE or ompF or ompN or ompC.
- N-Acetyl-D-galactosamine [extracellular space] ⇌ N-Acetyl-D-galactosamine [periplasm]. N-acetyl-D-galactosamine transport via diffusion (extracellular to periplasm), encoded by phoE or ompF or ompN or ompC.
- Calcium [extracellular space] ⇌ Calcium [periplasm]. Calcium (Ca+2) transport via diffusion (extracellular to periplasm) (EC 3.6.3.8), encoded by phoE or ompF or ompN or ompC.
- N-Acetyl-D-glucosamine 1-phosphate [extracellular space] ⇌ N-Acetyl-D-glucosamine 1-phosphate [periplasm]. N-acetyl-D-glucosamine 1-phosphate transport via diffusion (extracellular to periplasm), encoded by phoE or ompF or ompN or ompC.
- N-Acetyl-D-glucosamine [extracellular space] ⇌ N-Acetyl-D-glucosamine [periplasm]. N-Acetyl-D-glucosamine transport via diffusion (extracellular to periplasm), encoded by phoE or ompF or ompN or ompC.
- Acetate [extracellular space] ⇌ Acetate [periplasm]. Acetate transport via diffusion (extracellular to periplasm), encoded by phoE or ompF or ompN or ompC.
- N-Acetyl-D-mannosamine [extracellular space] ⇌ N-Acetyl-D-mannosamine [periplasm]. N-acetyl-D-mannosamine transport via diffusion (extracellular to periplasm), encoded by phoE or ompF or ompN or ompC.
- N-Acetylmuramate [extracellular space] → N-Acetylmuramate [periplasm]. N-acetylmuramate transport via diffusion (extracellular to periplasm), encoded by phoE or ompF or ompN or ompC.
- Cadmium [extracellular space] ⇌ Cadmium [periplasm]. Cadmium (Cd+2) transport via diffusion (extracellular to periplasm), encoded by phoE or ompF or ompN or ompC.
- Cys Gly [extracellular space] ⇌ Cys Gly [periplasm]. L-Cysteinylglycine transport via diffusion (extracellular to periplasm), encoded by phoE or ompF or ompN or ompC.
- Choline [extracellular space] ⇌ Choline [periplasm]. Choline transport via diffusion (extracellular to periplasm), encoded by phoE or ompF or ompN or ompC.
- Adenine [extracellular space] ⇌ Adenine [periplasm]. Adenine transport via diffusion (extracellular to periplasm), encoded by phoE or ompF or ompN or ompC.
- N,N'-diacetylchitobiose [extracellular space] ⇌ N,N'-diacetylchitobiose [periplasm]. Chitobiose transport via diffusion (extracellular to periplasm), encoded by ompC or ompF or ompN or phoE.
- Citrate [extracellular space] ⇌ Citrate [periplasm]. Citrate transport via diffusion (extracellular to periplasm), encoded by phoE or ompF or ompN or ompC.
- Cytosine [extracellular space] ⇌ Cytosine [periplasm]. Cytosine transport via diffusion (extracellular to periplasm), encoded by phoE or ompF or ompN or ompC.
- Chloride [extracellular space] ⇌ Chloride [periplasm]. Chloride (Cl-1) transport via diffusion (extracellular to periplasm), encoded by phoE or ompF or ompN or ompC.
- CMP [extracellular space] ⇌ CMP [periplasm]. CMP transport via diffusion (extracellular to periplasm), encoded by phoE or ompF or ompN or ompC.
- Chloramphenicol [extracellular space] ⇌ Chloramphenicol [periplasm]. Chloramphenicol transport via diffusion (extracellular to periplasm), encoded by ompN or ompC or ompF or phoE.
- Copper [extracellular space] ⇌ Copper [periplasm]. Copper (Cu+2) transport via diffusion (extracellular to periplasm), encoded by ompC or phoE or ompF or ompN.
- Cu+ [extracellular space] ⇌ Cu+ [periplasm]. Copper (Cu+1) transport via diffusion (extracellular to periplasm), encoded by phoE or ompF or ompN or ompC.
- Hydrogen cyanide [extracellular space] ⇌ Hydrogen cyanide [periplasm]. Cyanide transport via diffusion (extracellular to periplasm), encoded by phoE or ompF or ompN or ompC.
- Cyanate [extracellular space] ⇌ Cyanate [periplasm]. Cyanate transport via diffusion (extracellular to periplasm), encoded by phoE or ompF or ompN or ompC.
- CO2 [extracellular space] ⇌ CO2 [periplasm]. CO2 transport via diffusion (extracellular to periplasm), encoded by phoE or ompF or ompN or ompC.
- Co2+ [extracellular space] ⇌ Co2+ [periplasm]. Cobalt (Co+2) transport via diffusion (extracellular to periplasm), encoded by phoE or ompF or ompN or ompC.
- D-Cysteine [extracellular space] ⇌ D-Cysteine [periplasm]. D-cysteine transport via diffusion (extracellular to periplasm), encoded by phoE or ompF or ompN or ompC.
- L-Cysteine [extracellular space] ⇌ L-Cysteine [periplasm]. L-cysteine transport via diffusion (extracellular to periplasm), encoded by phoE or ompF or ompN or ompC.
- Cytidine [extracellular space] ⇌ Cytidine [periplasm]. Cytidine transport via diffusion (extracellular to periplasm), encoded by phoE or ompF or ompN or ompC.
- D-Lactate [extracellular space] ⇌ D-Lactate [periplasm]. D-lactate transport via diffusion (extracellular to periplasm), encoded by phoE or ompF or ompN or ompC.
- D-Carnitine [extracellular space] ⇌ D-Carnitine [periplasm]. D-carnitine transport via diffusion (extracellular to periplasm), encoded by ompN or ompC or ompF or phoE.
- L-Carnitine [extracellular space] ⇌ L-Carnitine [periplasm]. L-carnitine transport via diffusion (extracellular to periplasm), encoded by phoE or ompF or ompN or ompC.
- D-Alanine [extracellular space] ⇌ D-Alanine [periplasm]. D-Alanine transport via diffusion (extracellular to periplasm), encoded by phoE or ompF or ompN or ompC.
- DAMP [extracellular space] ⇌ DAMP [periplasm]. DAMP transport via diffusion (extracellular to periplasm), encoded by phoE or ompF or ompN or ompC.
- 1,5-Diaminopentane [extracellular space] ⇌ 1,5-Diaminopentane [periplasm]. 1,5-Diaminopentane transport via diffusion (extracellular to periplasm), encoded by phoE or ompF or ompN or ompC.
- DIMP C10H12N4O7P [extracellular space] ⇌ DIMP C10H12N4O7P [periplasm]. DIMP transport via diffusion (extracellular to periplasm), encoded by phoE or ompF or ompN or ompC.
- Deoxyinosine [extracellular space] ⇌ Deoxyinosine [periplasm]. Deoxyinosine transport via diffusion (extracellular to periplasm), encoded by phoE or ompF or ompN or ompC.
- Decanoate (n-C10:0) [extracellular space] ⇌ Decanoate (n-C10:0) [periplasm]. Decanoate transport via diffusion (extracellular to periplasm), encoded by phoE or ompF or ompN or ompC.
- DCMP [extracellular space] ⇌ DCMP [periplasm]. DCMP transport via diffusion (extracellular to periplasm), encoded by phoE or ompF or ompN or ompC.
- Dimethyl sulfoxide [extracellular space] ⇌ Dimethyl sulfoxide [periplasm]. Dimethyl sulfoxide transport via diffusion (extracellular to periplasm), encoded by phoE or ompF or ompN or ompC.
- Dimethyl sulfide [extracellular space] ⇌ Dimethyl sulfide [periplasm]. Dimethyl sulfide transport via diffusion (extracellular to periplasm), encoded by phoE or ompF or ompN or ompC.
- Dopamine [extracellular space] ⇌ Dopamine [periplasm]. Dopamine transport via diffusion (extracellular to periplasm), encoded by phoE or ompF or ompN or ompC.
- 2-Dehydro-3-deoxy-D-gluconate [extracellular space] ⇌ 2-Dehydro-3-deoxy-D-gluconate [periplasm]. 2-dehydro-3-deoxy-D-gluconate transport via diffusion (extracellular to periplasm), encoded by ompF or ompN or ompC or phoE.
- DGMP [extracellular space] ⇌ DGMP [periplasm]. DGMP transport via diffusion (extracellular to periplasm), encoded by phoE or ompF or ompN or ompC.
- Doxorubicin [extracellular space] ⇌ Doxorubicin [periplasm]. Doxorubicin transport via diffusion (extracellular to periplasm), encoded by ompN or ompC or ompF or phoE.
- Deoxyguanosine [extracellular space] ⇌ Deoxyguanosine [periplasm]. Deoxyguanosine transport via diffusion (extracellular to periplasm), encoded by phoE or ompF or ompN or ompC.
- Dihydroxyacetone [extracellular space] ⇌ Dihydroxyacetone [periplasm]. Dihydroxyacetone transport via diffusion (extracellular to periplasm), encoded by phoE or ompF or ompN or ompC.
- D-Serine [extracellular space] ⇌ D-Serine [periplasm]. D-serine transport via diffusion (extracellular to periplasm), encoded by phoE or ompF or ompN or ompC.
- DTMP [extracellular space] ⇌ DTMP [periplasm]. DTMP transport via diffusion (extracellular to periplasm), encoded by phoE or ompF or ompN or ompC.
- DUMP [extracellular space] ⇌ DUMP [periplasm]. DUMP transport via diffusion (extracellular to periplasm), encoded by phoE or ompF or ompN or ompC.
- Formaldehyde [extracellular space] ⇌ Formaldehyde [periplasm]. Formaldehyde transport via diffusion (extracellular to periplasm), encoded by phoE or ompF or ompN or ompC.
- Fe2+ [extracellular space] ⇌ Fe2+ [periplasm]. Iron (II) transport via diffusion (extracellular to periplasm), encoded by phoE or ompF or ompN or ompC.
- Ethanolamine [extracellular space] ⇌ Ethanolamine [periplasm]. Ethanolamine transport via diffusion (extracellular), encoded by phoE or ompF or ompN or ompC.
- Ethanesulfonate [extracellular space] ⇌ Ethanesulfonate [periplasm]. Ethanesulfonate transport via diffusion (extracellular to periplasm), encoded by phoE or ompF or ompN or ompC.
- Ethanol [extracellular space] ⇌ Ethanol [periplasm]. Ethanol transport via diffusion (extracellular to periplasm), encoded by phoE or ompF or ompN or ompC.
- D-Fructose 6-phosphate [extracellular space] ⇌ D-Fructose 6-phosphate [periplasm]. Fructose 6-phosphate transport via diffusion (extracellular to periplasm), encoded by phoE or ompF or ompN or ompC.
- Agmatine [extracellular space] ⇌ Agmatine [periplasm]. Agmatine transport via diffusion (extracellular to periplasm), encoded by phoE or ompF or ompN or ompC.
- Fructoselysine [extracellular space] ⇌ Fructoselysine [periplasm]. Fructoselysine transporter via diffusion (extracellular), encoded by phoE or ompF or ompN or ompC.
- D-Fructuronate [extracellular space] ⇌ D-Fructuronate [periplasm]. D-fructuronate transport via diffusion (extracellular), encoded by phoE or ompF or ompN or ompC.
- Iron (Fe3+) [extracellular space] ⇌ Iron (Fe3+) [periplasm]. Iron (III) transport via diffusion (extracellular to periplasm), encoded by phoE or ompF or ompN or ompC.
- D-Fructose [extracellular space] ⇌ D-Fructose [periplasm]. D-fructose transport via diffusion (extracellular to periplasm), encoded by phoE or ompF or ompN or ompC.
- L-Fucose [extracellular space] ⇌ L-Fucose [periplasm]. L-fucose transport via diffusion (extracellular to periplasm), encoded by phoE or ompF or ompN or ompC.
- Fumarate [extracellular space] ⇌ Fumarate [periplasm]. Fumarate transport via diffusion (extracellular to periplasm), encoded by phoE or ompF or ompN or ompC.
- Fusidic acid [extracellular space] ⇌ Fusidic acid [periplasm]. Fusidic acid transport via diffusion (extracellular to periplasm), encoded by ompN or ompC or ompF or phoE.
- D-Glucose 1-phosphate [extracellular space] ⇌ D-Glucose 1-phosphate [periplasm]. D-glucose 1-phosphate transport via diffusion, encoded by phoE or ompF or ompN or ompC.
- Sn-Glycero-3-phosphocholine [extracellular space] ⇌ Sn-Glycero-3-phosphocholine [periplasm]. Glycero-3-phosphocholine transport via diffusion (extracellular to periplasm), encoded by phoE or ompF or ompN or ompC.
- Sn-Glycero-3-phosphoethanolamine [extracellular space] ⇌ Sn-Glycero-3-phosphoethanolamine [periplasm]. Glycero-3-phosphoethanolamine transport via diffusion (extracellular to periplasm), encoded by ompF or ompN or ompC or phoE.
- Glycerophosphoglycerol [extracellular space] ⇌ Glycerophosphoglycerol [periplasm]. Glycerophoglycerol transport via diffusion (extracellular to periplasm), encoded by phoE or ompF or ompN or ompC.
- Sn-Glycero-3-phospho-1-inositol [extracellular space] ⇌ Sn-Glycero-3-phospho-1-inositol [periplasm]. Glycero-3-phospho-1-inositol transport via diffusion (extracellular to periplasm), encoded by phoE or ompF or ompN or ompC.
- Glycerophosphoserine [extracellular space] ⇌ Glycerophosphoserine [periplasm]. Glycerophosphserine transport via diffusion (extracellular to periplasm), encoded by phoE or ompF or ompN or ompC.
- Formate [extracellular space] ⇌ Formate [periplasm]. Formate transport via diffusion (extracellular to periplasm), encoded by phoE or ompF or ompN or ompC.
- D-Glucose 6-phosphate [extracellular space] ⇌ D-Glucose 6-phosphate [periplasm]. Glucose 6-phosphate transport via diffusion (extracellular to periplasm), encoded by phoE or ompF or ompN or ompC.
- Alpha-D-Galactose 1-phosphate [extracellular space] ⇌ Alpha-D-Galactose 1-phosphate [periplasm]. D-galactose 1-phosphate transport via diffusion (extracellular to periplasm), encoded by phoE or ompF or ompN or ompC.
- Beta D-Galactose [extracellular space] ⇌ Beta D-Galactose [periplasm]. Beta D-galactose transport via diffusion (extracellular to periplasm), encoded by phoE or ompF or ompN or ompC.
- D-Glucarate [extracellular space] ⇌ D-Glucarate [periplasm]. D-glucarate transport via diffusion (extracellular to periplasm), encoded by phoE or ompF or ompN or ompC.
- D-Glucuronate 1-phosphate [extracellular space] ⇌ D-Glucuronate 1-phosphate [periplasm]. D-glucuronate 1-phosphate transport via diffusion (extracellular to periplasm), encoded by phoE or ompF or ompN or ompC.
- L-Galactonate [extracellular space] ⇌ L-Galactonate [periplasm]. L-galactonate transport via diffusion (extracellular to periplasm), encoded by ompC or ompN or ompF or phoE.
- D-Galactonate [extracellular space] ⇌ D-Galactonate [periplasm]. D-galactonate transport via diffusion (extracellular to periplasm), encoded by phoE or ompF or ompN or ompC.
- D-Galactarate [extracellular space] ⇌ D-Galactarate [periplasm]. D-galactarte transport via diffusion (extracellular to periplasm), encoded by phoE or ompF or ompN or ompC.
- D-Glucuronate [extracellular space] ⇌ D-Glucuronate [periplasm]. D-glucuronat transport via diffusion (extracellular to periplasm), encoded by phoE or ompF or ompN or ompC.
- D-Glucose [extracellular space] ⇌ D-Glucose [periplasm]. Glucose transport via diffusion (extracellular to periplasm), encoded by phoE or ompF or ompN or ompC.
- Galactitol [extracellular space] ⇌ Galactitol [periplasm]. Galactitol transport via diffusion (extracellular to periplasm), encoded by phoE or ompF or ompN or ompC.
- D-Galacturonate [extracellular space] ⇌ D-Galacturonate [periplasm]. D-galacturonate transport via diffusion (extracellular to periplasm), encoded by phoE or ompF or ompN or ompC.
- L-Glutamine [extracellular space] ⇌ L-Glutamine [periplasm]. L-glutamine transport via diffusion (extracellular to periplasm), encoded by phoE or ompF or ompN or ompC.